Fbn2 (MGI:MGI:95490)
Organism: Mus musculus
Type: Gene Ontology causal activity model

Annotated activities:
- Fbn2 has calcium ion binding [author statement supported by traceable reference: PMID 11285249]
- Fbn2 acts causally upstream of or within embryonic limb morphogenesis [mutant phenotype: PMID 11285249]
- Fbn2 acts causally upstream of or within limb morphogenesis [mutant phenotype: PMID 10700192]
- Fbn2 has protein binding; input Adamtsl2 [physical interaction: PMID 25762570]
Other statements:
- Fbn2 (located in extracellular region (adjacent to mesenchymal stem cell)) [direct assay: PMID 24348270]
- Fbn2 (located in extracellular region (part of eye)) [direct assay: PMID 24348270]
- Fbn2 (located in extracellular region) [author statement supported by traceable reference: PMID 11285249]
- Fbn2 (located in microfibril (part of ciliary body)) [direct assay: PMID 26405179]
- Fbn2 (located in microfibril (part of lens capsule)) [direct assay: PMID 26405179]
- Fbn2 (located in microfibril) [author statement supported by traceable reference: PMID 7744963]